Candidate Homo sapiens genes, from OCR of the figure and alias matching: CD27-AS1, MIR503HG, REL, BAMBI, SMAD6, FGF7, BDNF, GDNF, DNM3OS, TBX5-AS1, WNT5B, KLF4

Caption: LncRNAs potentially involved in the immaturity-stemness regulation processes in the human keratinocyte lineage. Schematic representation of the hypothetical lncRNAs participation on TGFB, PI3K/MAPK, and WNT pathways. Activator and repressor pathway proteins are green and purple, respectively; lncRNAs are loop RNA structures; and involved miRNAs are small dark blue structures. Confirmed molecule interactions are black arrows, co-expression interactions are orange arrows
Paper: Deciphering “Immaturity-Stemness” in Human Epidermal Stem Cells at the Levels of Protein-Coding and Non-Coding Genomes: A Prospective Computational Approach. Tatiana Vinasco-Sandoval, et al. Int J Mol Sci. 2024 Mar;25(6). PMC10970410, F12
Pathway figure: LncRNAs potentially involved in the immaturity-stemness regulation processes in the human keratinocyte lineage
